Operon: pinQ
Species: Escherichia coli K-12 MG1655
Database: RegulonDB 14.5
Location: 1633622-1634212, forward strand
Promoter sequences: the transcription start is the capital letter

Genes in order:
1. pinQ (b1545): Qin prophage; putative recombinase PinQ

Transcription units:
- pinQ; repressed by Nac. Weak evidence.
